Reaction: L-lysine:oxygen 2-oxidoreductase (deaminating)
KEGG reaction R00447

## Equation
L-Lysine + Oxygen + H2O <=> 6-Amino-2-oxohexanoate + Ammonia + Hydrogen peroxide

## Compounds
* H2O (C00001, H2O)
* Oxygen (C00007, O2)
* Ammonia (C00014, NH3)
* Hydrogen peroxide (C00027, H2O2)
* L-Lysine (C00047, C6H14N2O2)
* 6-Amino-2-oxohexanoate (C03239, C6H11NO3)

## Substrate-product pairs
* L-Lysine / 6-Amino-2-oxohexanoate (RC00006)
* Oxygen / Hydrogen peroxide (RC02755)

## Pathways
* Lysine degradation (map00310)
* Tropane, piperidine and pyridine alkaloid biosynthesis (map00960)
* Metabolic pathways (map01100)

## Enzymes
* L-lysine oxidase (EC 1.4.3.14)

## Cross-references
* RHEA: 14440
